Fatty acid biosynthesis in Variovorax paradoxus (strain S110)

Class: Lipid metabolism

Member: Acyl carrier protein, gene acpP (Vapar_1392), UniProt C5CSE5
  Location: Cytoplasm
  Function: Carrier of the growing fatty acid chain in fatty acid biosynthesis.
  Evidence for the pathway: by sequence model
Member: Beta-ketoacyl-[acyl-carrier-protein] synthase III, gene fabH (Vapar_1389), UniProt C5CSE2, EC 2.3.1.180
  malonyl-[ACP] + acetyl-CoA + H(+) = 3-oxobutanoyl-[ACP] + CO2 + CoA [RHEA:12080]
  Location: Cytoplasm
  Function: Catalyzes the condensation reaction of fatty acid synthesis by the addition to an acyl acceptor of two carbons from malonyl-ACP. Catalyzes the first condensation reaction which initiates fatty acid synthesis and may therefore play a role in governing the total rate of fatty acid production. Possesses both acetoacetyl-ACP synthase and acetyl transacylase activities. Its substrate specificity determines the biosynthesis of branched-chain and/or straight-chain of fatty acids.
  Evidence for the pathway: by sequence model
Member: Enoyl-[acyl-carrier-protein] reductase [NADH], gene fabV (Vapar_4037), UniProt C5CWP4, EC 1.3.1.9
  a 2,3-saturated acyl-[ACP] + NAD(+) = a (2E)-enoyl-[ACP] + NADH + H(+) [RHEA:10240]
  Function: Involved in the final reduction of the elongation cycle of fatty acid synthesis (FAS II). Catalyzes the reduction of a carbon-carbon double bond in an enoyl moiety that is covalently linked to an acyl carrier protein (ACP).
  Evidence for the pathway: by sequence model
